ZDB-PUB-190125-3 pou5f3, nanog and chromatin remodeling
Organism: Danio rerio
Type: Gene Ontology causal activity model

Activities:
1. chromatin binding, enabled by nanog [direct assay: PMID 30674556]
   part of: nucleosome organization [PMID 30674556]
2. chromatin binding, enabled by pou5f3 [direct assay: PMID 30674556]
   part of: nucleosome organization [PMID 30674556]

Gene products: nanog, pou5f3